# Ksr1 (kinase suppressor of ras 1)

Organism: Mus musculus
Source: PhosphoSitePlus regulatory sites

Modified sites with a known effect (8):
- T274 phosphorylation: AKLKPPRtPPPPSRK | function: protein degradation; intracellular localization | process: cell cycle regulation; cell growth, altered | PMID 11741955; 15371409
- S297 phosphorylation: PTLTRSKsHESQLGN | function: molecular association, regulation | protein binding: 14-3-3 beta (induced); 14-3-3 gamma (induced) | PMID 28003362; 9858547
- S392 phosphorylation: ARLRRTEsVPSDINN | function: protein degradation; molecular association, regulation; intracellular localization | process: cell cycle regulation; cell growth, altered | protein binding: 14-3-3 beta (induced); 14-3-3 gamma (induced) | PMID 11741534; 11741955; 12105213; 15371409; 28003362; 9858547
- S443 phosphorylation: TTSSTPSsPAPFLTS | function: intracellular localization; phosphorylation | process: neural plasticity; signaling pathway regulation | note: ERK1/2 signaling | PMID 21471251
- T549 phosphorylation: ISRKASQtSVYLQEW | function: phosphorylation | note: induces phosphorylation of ERK | PMID 23993095
- S550 phosphorylation: SRKASQTsVYLQEWD | function: phosphorylation | note: induces phosphorylation of ERK | PMID 23993095
- Y552 phosphorylation: KASQTSVyLQEWDIP | function: phosphorylation | note: induces phosphorylation of ERK | PMID 23993095
- Y728 phosphorylation: LSHDWLCyLAPEIVR | domain PK_Tyr_Ser-Thr | function: protein stabilization; molecular association, regulation; protein conformation; phosphorylation; enzymatic activity, induced | process: cell growth, inhibited | protein binding: BRAF iso1 (disrupted); MEK1 (induced) | note: delay cell proliferation, increases MEK activation and phosphorylation by BRAF | PMID 24158441

Protein type: KINASE; Kinase, protein; Protein kinase, Ser/Thr (non-receptor); Protein kinase, TKL
UniProt: Q61097
